MNXR201437: reaction in the MetaNetX namespace

Reaction: tetradecanoyl-CoA + 3-oxosphinganine = N-tetradecanoyl-3-oxosphinganine + H(+) + CoA
Mass and charge balanced.
Compounds:
- tetradecanoyl-CoA (MNXM1104283; chebi:57385), C35H58N7O17P3S, charge -4, SMILES CCCCCCCCCCCCCC(=O)SCCNC(=O)CCNC(=O)[C@H](O)C(C)(C)COP(=O)([O-])OP(=O)([O-])OC[C@H]1O[C@@H](N2C=NC3=C2N=CN=C3N)[C@H](O)[C@@H]1OP(=O)([O-])[O-]
- 3-oxosphinganine (MNXM559; chebi:58299), C18H38NO2, charge 1, SMILES CCCCCCCCCCCCCCCC(=O)[C@@H]([NH3+])CO
- N-tetradecanoyl-3-oxosphinganine (MNXM1376735; chebi:189536), C32H63NO3, charge 0, SMILES CCCCCCCCCCCCCCCC(=O)[C@H](CO)NC(=O)CCCCCCCCCCCCC
- H(+) (MNXM1; mnx:PROTON), H, charge 1, SMILES [H+]
- CoA (MNXM727276; chebi:57287), C21H32N7O16P3S, charge -4, SMILES CC(C)(COP(=O)([O-])OP(=O)([O-])OC[C@H]1O[C@@H](N2C=NC3=C2N=CN=C3N)[C@H](O)[C@@H]1OP(=O)([O-])[O-])[C@@H](O)C(=O)NCCC(=O)NCCS

The same reaction in each source database:
- Rhea 70379: 3-oxosphinganine + tetradecanoyl-CoA = N-tetradecanoyl-3-oxosphinganine + CoA + H(+)
